Organism: Homo sapiens

Regulation collected from pathway and interaction resources:
AR (Androgen receptor) regulates transcription of [this gene product] [HTRIdb; PMID 20610535]
ESR1 (Estrogen receptor) regulates transcription of [this gene product] [HTRIdb, PAZAR, ReMap, DoRothEA confidence B; PMID 18414489]

Intercellular roles and location: intracellular, ion channel, plasma membrane, transporter

Target: KCTD3
Identifier: Q9Y597
Protein name: BTB/POZ domain-containing protein KCTD3